MNXR139682: R09266

Reaction: 7,9,12-Decaketide intermediate 2 (MNXM10405) = 7,9,12-Decaketide intermediate 3 (MNXM8205) + 2 H2O (WATER)
Not balanced or not checked.
EC numbers: 4.2.1.-

The same reaction in each source database:
- KEGG R09266: 7,9,12-Decaketide intermediate 2 <=> 7,9,12-Decaketide intermediate 3 + 2 H2O
- ModelSEED rxn16126 (R09266): 7,9,12-Decaketide intermediate 2 = 2 H2O + 7,9,12-Decaketide intermediate 3
